FAM60A: innate immunity interactions
Curated in InnateDB. Organism: Homo sapiens.

- RNF2 (RING1B) physically associates with FAM60A (physical association). anti bait coimmunoprecipitation, epithelial cell, prostate gland, PMID 24457600